Pentose and glucuronate interconversion in Brucella melitensis biotype 1 (strain ATCC 23456 / CCUG 17765 / NCTC 10094 / 16M)

Class: Carbohydrate metabolism

Member: Uronate isomerase, gene uxaC (BMEII0476/BMEII0477), UniProt Q8YCQ2, EC 5.3.1.12
  D-glucuronate = D-fructuronate [RHEA:13049]
  aldehydo-D-galacturonate = keto-D-tagaturonate [RHEA:27702]
Member: Mannonate dehydratase, gene uxuA (BMEII0474), UniProt Q8YCQ4, EC 4.2.1.8
  D-mannonate = 2-dehydro-3-deoxy-D-gluconate + H2O [RHEA:20097]
  Cofactors: Fe(2+), Mn(2+)
  Evidence for the pathway: by sequence model
